Pathway figure: CS negatively regulates IL-1B secretion in murine macrophages
Paper: Cyclic Stretch Negatively Regulates IL-1β Secretion Through the Inhibition of NLRP3 Inflammasome Activation by Attenuating the AMP Kinase Pathway. Kentaro Maruyama, et al. Front Physiol. 2018;9:802. PMC6031751, F8
Candidate Homo sapiens genes, from OCR of the figure and alias matching: TLR4, NLRP3, IL1B

Caption: Summary of mechanisms by which CS negatively regulates IL-1β secretion in murine macrophages. A treatment with LPS activates NF-κB signaling via TLR4 (Signal 1), and induces the expression of NLRP3 and pro-IL-1β. NLRP3 inflammasome components, which consist of NLRP3, ASC, and caspase-1, are assembled after exposure to extracellular ATP via P2X7 receptors (Signal 2), and induces the activation of caspase-1, which leads to the secretion of IL-1β and pyroptosis. CS does not interfere with NF-κB signaling (Signal 1), but inhibits the activation of caspase-1 (Signal 2) by attenuating the adenosine monophosphate (AMP) kinase pathway, which is followed by the negative regulation of IL-1β secretion and pyroptosis.
